Organism: Homo sapiens

Causal relations, from stimulus to outcome:
- SMAD3 (SMAD family member 3) is a component of SMAD3/SMAD4 (complex) [nuclear factor].
  Evidence (PMID 9843571; Homo sapiens): TGF-beta treatment initiates a kinase cascade that results in the phosphorylation of Smad3, followed by its heteromerization with Smad4 and subsequent translocation into the nucleus.
- SMAD2 (SMAD family member 2) is a component of SMAD2/SMAD4 (complex) [nuclear factor]; regulator modified by phosphorylation:Ser465;Ser467.
  Evidence (PMID 11274206; Homo sapiens): the receptor-regulated Smad, such as Smad2, forms a heterocomplex with the co-mediator Smad, Smad4
- SMAD4 (SMAD family member 4) is a component of SMAD2/SMAD4 (complex) [nuclear factor].
  Evidence (PMID 11274206; Homo sapiens): the receptor-regulated Smad, such as Smad2, forms a heterocomplex with the co-mediator Smad, Smad4
- SMAD4 is a component of SMAD3/SMAD4 (complex) [nuclear factor].
  Evidence (PMID 9843571; Homo sapiens): TGF-beta treatment initiates a kinase cascade that results in the phosphorylation of Smad3, followed by its heteromerization with Smad4 and subsequent translocation into the nucleus.
- CDK4 (Cyclin-dependent kinase 4) is a component of CyclinD/CDK4 (complex).
  Evidence (PMID 7736585; Homo sapiens): D-type cyclins (cyclin d1, d2, or d3) and their associated cyclin-dependent kinases (cdk4, cdk6) connect signals from cytokines to the cell cycle machinery, and they propel cells through the g1 restriction point and into the s phase when activated by cyclin d1, cdk4 is able to phosphorylate prb,
- EGF (Pro-epidermal growth factor) [extracellular] up-regulates the activity of EGFR [receptor] by binding.
  Evidence (PMID 12297050; Homo sapiens): Epidermal growth factor (egf) regulates cell proliferation and differentiation by binding to the egf receptor (egfr) extracellular region, comprising domains i-iv, with the resultant dimerization of the receptor tyrosine kinase.
- TGFA (Protransforming growth factor alpha) [extracellular] up-regulates the activity of EGFR [receptor] by binding.
  Evidence (PMID 16585207; Homo sapiens, pancreatic cancer cell; Transforming growth factor alpha expression drives constitutive epidermal growth factor receptor pathway activation and sensitivity to gefitinib (Iressa) in human pancreatic cancer cell lines): Our data indicate that a subset of cell lines is dependent on TGF-_-mediated activation of the EGFR for cell proliferation and strongly suggest that pancreatic tumors expressing high levels of TGF-_ and phosphorylated (activated) EGFR are EGFR-dependent in vitro and in vivo.
- VEGFA (Vascular endothelial growth factor A, long form) [extracellular] up-regulates Angiogenesis (phenotype) (indirect).
  Evidence (PMID 17326328): More than a dozen different proteins have been identified as angiogenic activators, including vascular endothelial growth factor (VEGF), basic fibroblast growth factor (bFGF), angiogenin, transforming growth factor (TGF)-α, TGF-β, tumor necrosis factor (TNF)-α, platelet-derived endothelial growth factor, granulocyte colony-stimulating factor, placental growth factor, interleukin-8, hepatocyte growth factor, and epidermal growth factor
- TGFb (protein family: TGFB1, TGFB3, TGFB2) [extracellular] up-regulates the activity of TGFBR2 [receptor] by binding.
  Evidence (PMID 22703233; Homo sapiens, macrophage): TGFbeta signals are transmitted via a cell surface receptor complex consisting of the TGFbeta type I receptor (TbetaRI) and TGFbeta type II receptor (TbetaRII). To initiate signal transduction, TGFbeta binds to TbetaRII, which in turn recruits TbetaRI, leading to the formation of a tetrameric receptor complex.
  Evidence (PMID 22326956; Homo sapiens): TGF-beta signaling mediates a wide range of biological activities in development and disease. TGF-beta ligands signal through heterodimeric type I and type II receptors (TGF-beta receptor type I [TbetaRI, also known as ALK5 and TGFBR1] and TbetaRII) that are members of the serine/threonine kinase family.
- ErbB receptor family (protein family: EGFR, ERBB2, ERBB3, ERBB4) [receptor] up-regulates the activity of PI3K (complex) by binding.
  Evidence (PMID 17306385; Homo sapiens): Another phospholipid modifying signaling pathway activated by RTKs is the PI3K pathway. This heterodimeric enzyme comprises two subunits, the p85 regulatory subunit harboring two SH2 domains, and the p110 catalytic subunit. PI3K activation may be achieved by binding of its p85 regulatory subunit to an activated receptor. Alternatively, RTK signaling may activate the small G protein Ras, which in turn recruits PI3K to the plasma membrane and induces a stimulatory conformational change in the lipid kinase
- KRAS (GTPase KRas) up-regulates the activity of BRAF by binding.
  Evidence (PMID 21779497; Homo sapiens): The raf family of proteins (raf-1, a-raf, and b-raf) is serine/threonine kinases that bind to the effector region of ras-gtp, thus inducing translocation of the protein to the plasma membrane. Once there, raf proteins are activated and phosphorylated by different protein kinases.
- KRAS up-regulates PI3K (complex) by binding.
  Evidence (PMID 21779497; Homo sapiens): Grb2 binds and activates sos, which then activates ras, and this activates p110 independently of p85./it was also described that ras interacts with pi3k in a direct manner./lysine residue 227 is essential for the interaction of ras with pi3k phosphatidylinositol 3-kinase (pi3k) is one of the main effector pathways of ras, regulating cell growth, cell cycle entry, cell survival, cytoskeleton reorganization, and metabolism.
- CDKN2A (Cyclin-dependent kinase inhibitor 2A) down-regulates the activity of CyclinD/CDK4 (complex) by binding.
  Evidence (PMID 11154267; Homo sapiens): Overexpression of p16INK4a in cells with functional pRb results in inhibition of both Cdk4- and Cdk6-associated kinase activity and pRb phosphorylation, with subsequent cell cycle arrest (46, 50). In addition, inhibition of D cyclin-Cdk4 complex formation by p16INK4a prevents sequestration of p21Cip1 and p27Kip1 by these complexes in early G1, leading to suppression of cyclin E-Cdk2 activity
  Evidence (PMID 8891723; Homo sapiens): The first group, including p16ink4a, p15ink4b,p18ink4cand p19ink4d, is specific for the g1 cdks,cdk4and cdk6, inhibiting the kinase activity of cyclin d/cdk4-cdk6 complexes on prb.
- CDKN2A down-regulates CyclinD1/CDK6 (complex) by binding.
  Evidence (PMID 8891723; Homo sapiens): The first group, including p16ink4a, p15ink4b,p18ink4cand p19ink4d, is specific for the g1 cdks,cdk4and cdk6, inhibiting the kinase activity of cyclin d/cdk4-cdk6 complexes on prb.
- FHIT (Bis(5'-adenosyl)-triphosphatase) down-regulates MDM2 (indirect).
  Evidence (PMID 15313915; Homo sapiens, lung cancer cell): We found that this synergistic inhibition of tumor cell growth corresponded with the fhit-mediated inactivation of mdm2, which thereby blocked the association of mdm2 with p53, thus stabilizing the p53 protein.
- EGFR (Epidermal growth factor receptor) [receptor] up-regulates PI3K (complex) by binding.
  Evidence (PMID 14967450; Homo sapiens): The egf-r coimmunoprecipitated with p85 alpha
- EGFR [receptor] up-regulates the activity of STAT3 by phosphorylation.
  Evidence (PMID 22693070; Homo sapiens, breast cancer cell): The transcription factors stat1, stat3, and stat5 are directly phosphorylated by erbb-1, subsequent to which they dimerize through phosphotyrosine-sh2 domain interactions and translocate to the nucleus to activate gene trascription critical for proliferation.
  Evidence (PMID 14967450; Homo sapiens): The transcription factors stat1, stat3, and stat5 are directly phosphorylated by erbb-1, subsequent to which they dimerize through phosphotyrosine-sh2 domain interactions and translocate to the nucleus to activate gene trascription critical for proliferation.
- TGFBR2 (TGF-beta receptor type-2) [receptor] up-regulates the activity of TGFBR1 [receptor] by phosphorylation at Ser172 (SLDRPFIsEGTTLKD), Thr200 (LPLLVQRtIARTIVL), Thr176 (PFISEGTtLKDLIYD), Thr204 (VQRTIARtIVLQESI).
  Evidence (PMID 8576253; Homo sapiens): Recent studies have revealed that upon TGF-beta binding several serine and threonine residues in the GS domain of TGF-beta type I receptor (T beta R-I) are phosphorylated by TGF-beta type II receptor (T beta R-II) and that the phosphorylation of GS domain is essential for TGF-beta signalingThese observations indicate that serine 172 and threonine 176 of T beta R-I are dispensable for extracellular matrix protein production but essential to the growth inhibition by TGF-beta
  Evidence (PMID 8576253; in vitro): From our present data, it is not easy to deduce the mechanistic significance of serine 172 and threonine 176 of TβR-I in TGF-β signaling. Although it was reported that TGF-β-induced phosphorylation of these residues was not detected in vivo(22), it is still possible that TβR-II may phosphorylate these residues as minor phosphorylation site(s).
  Evidence (PMID 7774578; Neogale vison): The TGF-beta type II receptor (T beta R-II) is a transmembrane serine/threonine kinase that, upon ligand binding, recruits and phosphorylates a second transmembrane kinase, T beta R-I, as a requirement for signal transduction. In contrast to the relatively innocuous nature of single site mutations in the ttsgsgsg sequence, mutation of thr200 or 204 to valine causes marked losses in ligand-induced phosphorylation and signaling.
  Evidence (PMID 7774578; Neogale vison): The tgf-beta type ii receptor (t beta r-ii) is a transmembrane serine/threonine kinase that, upon ligand binding, recruits and phosphorylates a second transmembrane kinase, t beta r-i, as a requirement for signal transduction. In contrast to the relatively innocuous nature of single site mutations in the ttsgsgsg sequence, mutation of thr200 or 204 to valine causes marked losses in ligand-induced phosphorylation and signaling.
- BRAF (Serine/threonine-protein kinase B-raf) up-regulates the activity of MEK1/2 (protein family) by phosphorylation.
  Evidence (PMID 8413257; in vitro): Raf-1 phosphorylation of MEK activated it, as judged by its ability to stimulate the phosphorylation of myelin basic protein by glutathione S-transferase-ERK1.
  Evidence (PMID 21900390; Homo sapiens): BRAFV600E has been shown to initiate thyroid follicular cell transformation. The BRAFV600E mutation disrupts the hydrophobic interaction, enabling the BRAF kinase to fold into a catalytically active formation, resulting in an almost 500-fold increase in kinase activity. Mutant BRAF can dimerize and activate MEK without Ras activation.
- BRAF up-regulates MEK1/2 (protein family) by phosphorylation.
  Evidence (PMID 8668348; Homo sapiens): We show that, consequently, b-raf interacts with mek-1 and mek-2 with a better affinity than does c-raf-1, thus strengthening the notion that b-raf is a stronger mek activator than c-raf-l.
- MDM2 (E3 ubiquitin-protein ligase Mdm2) destabilizes TP53 [nuclear factor] by ubiquitination.
  Evidence (PMID 22337874; Homo sapiens): The E3 ubiquitin ligase, MDM2, uses a dual-site mechanism to ubiquitinate and degrade the tumor suppressor protein p53, involving interactions with the N-terminal hydrophobic pocket and the acidic domain of MDM2.
  Evidence (PMID 10935507; Homo sapiens): Many posttranslational modifications of p53, such as phosphorylation, dephosphorylation, acetylation and ribosylation, have been shown to occur following cellular stress. Some of these modifications may activate the p53 protein, interfere with MDM2 binding and/or dictate cellular localization of p53.
  Evidence (PMID 23150757; Homo sapiens): Dual Roles of MDM2 in the Regulation of p53: Ubiquitination Dependent and Ubiquitination Independent Mechanisms of MDM2 Repression of p53 Activity
- CyclinD1/CDK6 (complex: CCND1, CDK6) down-regulates the activity of CTNNB1 by phosphorylation at Ser45 (GATTTAPsLSGKGNP).
  Evidence (PMID 17208333; in vitro): We showed that CCND1-CDK6 phosphorylates beta-catenin on serine 45 (S45). This phosphorylation creates a priming site for glycogen synthase kinase 3beta (GSK3beta) and is both necessary and sufficient to initiate the beta-catenin phosphorylation-degradation cascade.
- PI3K (complex: PIK3R1, PIK3CA) up-regulates the activity of AKT (protein family) (indirect).
  Evidence (PMID 19573809; Homo sapiens, breast cancer cell): However, here we show through phosphoprotein profiling and functional genomic studies that many PIK3CA mutant cancer cell lines and human breast tumors exhibit only minimal AKT activation and a diminished reliance on AKT for anchorage-independent growth
  Evidence (PMID 12167717; Homo sapiens): PKB induction requires phosphorylation of two critical residues, threonine 308 in the activation loop and serine 473 near the carboxyl terminus. Membrane localization of PKB was found to be a primary determinant of serine 473 phosphorylation. PI3K activity was equally important for promoting phosphorylation of serine 473,
- PI3K (complex) up-regulates the quantity of PIP3 (small molecule) [receptor] by chemical modification.
  Evidence (PMID 12040186; Homo sapiens): The activated PI3K converts the plasma membrane lipid phosphatidylinositol-4,5-bisphosphate [PI(4,5)P2] to phosphatidylinositol-3,4,5-trisphosphate [PI(3,4,5)P3].
  Evidence (PMID 24647478; Homo sapiens): Stimulation of tyrosine kinase receptors initiates a signaling cascade that activates pi3k. Activated pi3k uses pip2 to generate pip3, 24647478
- CyclinD/CDK4 (complex: CDK4, CCND1) down-regulates the activity of RB1 by phosphorylation at Thr5 (tPRKTAAT), Ser795 (SPYKFPSsPLRIPGG), Ser788 (PIPHIPRsPYKFPSS), Thr356 (DSFETQRtPRKSNLD), Ser780 (STRPPTLsPIPHIPR), Thr826 (LPTPTKMtPRSRILV).
  Evidence (PMID 9139732; in vitro): In summary, we have shown evidence that CDK4-cyclin D1 phosphorylates Thr5, Ser249, Thr252, Thr356, Thr373, Ser788, Ser795, Ser807, Ser811, and Thr826 of pRB.
  Evidence (PMID 23336272; Homo sapiens, breast cancer cell): Cyclin d1 is known to activate cdk4, which then phosphorylates the rb protein, leading to cell cycle progression.
  Evidence (PMID 9139732; Homo sapiens): We demonstrate that phosphorylation by either cdk2-cyclin a, which phosphorylates t821, or cdk4-cyclin d1, which phosphorylates threonine 826, can disable prb for subsequent binding of an lxcxe protein.
- PIP3 (small molecule) [receptor] up-regulates the activity of AKT (protein family) by relocalization.
  Evidence (PMID 23633519; Homo sapiens, prostate gland cancer cell): Akt is a serine-threonine protein kinase that plays important roles in cell growth, proliferation and apoptosis. It is activated after binding to phosphatidylinositol phosphates pips) with phosphate groups at positions 3,4 and 3,4,5 on the inositol ring.
- TGFBR1 (TGF-beta receptor type-1) [receptor] up-regulates the activity of SMAD2 by phosphorylation at Ser467 (SVRCSSMs), Ser465 (SPSVRCSsMS).
  Evidence (PMID 9346908; Chlorocebus aethiops): Recently, it was demonstrated that Smad2 interacts transiently with and is a direct substrate of the transforming growth factor-beta (TGF-beta) type I receptor, TbetaRI. Phosphorylation sites on Smad2 were localized to a carboxyl-terminal fragment containing three serine residues at positions 464, 465, and 467. These results indicate that receptor-dependent phosphorylation of Smad2 on serines 465 and 467 is required in mammalian cells to permit association with Smad4 and to propagate TGF-_ signals.
  Evidence (PMID 9346908; Chlorocebus aethiops, COS-1 cell): Recently, it was demonstrated that Smad2 interacts transiently with and is a direct substrate of the transforming growth factor-_ (TGF-_) type I receptor, T_RI. Phosphorylation sites on smad2 were localized to a carboxyl-terminal fragment containing three serine residues at positions 464, 465, and 467. In this report, we show that T_RI specifically phosphorylates Smad2 on serines 465 and 467.These results indicate that receptor-dependent phosphorylation of Smad2 on serines 465 and 467 is required in mammalian cells to permit association with Smad4 and to propagate TGF-_ signals.
- TGFBR1 [receptor] up-regulates the activity of SMAD3 by phosphorylation at Ser425 (SIRCSSVs), Ser423 (SPSIRCSsVS).
  Evidence (PMID 19458083; Mus musculus, Mv1Lu cell, C2C12 cell): A major event leading to Smad3 activation is the TGF-beta-induced, TbetaRI-mediated phosphorylation at two C-terminal serine residues, Ser-423 and Ser-425, which triggers dissociation of Smad3 from its receptors to form a complex with Smad4 and accumulate in the nucleus
  Evidence (PMID 19458083; Mus musculus, Mv1Lu cell, C2C12 cell): A major event leading to smad3 activation is the tgf-beta-induced, tbetari-mediated phosphorylation at two c-terminal serine residues, ser-423 and ser-425, which triggers dissociation of smad3 from its receptors to form a complex with smad4 and accumulate in the nucleus
- RB1 (Retinoblastoma-associated protein) down-regulates the activity of E2F1 [nuclear factor] by binding.
  Evidence (PMID 8255752; Homo sapiens): E2f binds rb. E2f activation domain is the target for rb-induced repression. Rb can silence the 57 residue e2f activation domain. Rb can mask e2f residues involved in the activation process, possibly by mimicking a component of the transcriptional machinery
- RB1 down-regulates G1/S_transition (phenotype) (indirect).
  Evidence (PMID 21524151; Homo sapiens): In its hypophosphorylated state, pRb binds transcription factors of the E2F family which are required for cell cycle progression. As the level of CyclinD/Cdk4/6 complexes increases, pRb becomes phosphorylated and progression through G1 occurs. At a critical level of phosphorylation, E2F is released from pRb. This activates the transcription of CyclinE which complexes with Cdk2 to fully release pRb repression by further phosphorylation, establishing a positive feedback loop. E2F further promotes the transcription of S-phase genes. Thus, CyclinD/Cdk4/6 and CyclinE/Cdk2 together regulate S-phase entry via phosphorylating pRb, which controls pRb binding to E2F
- CTNNB1 (Catenin beta-1) up-regulates Proliferation (phenotype) (indirect).
  Evidence (PMID 18697834; Homo sapiens): we showed that β-catenin, a key component of the canonical Wnt-signalling cascade, is present in quiescent satellite cells in the inactive form, but subsequently becomes activated following satellite-cell activation. This observation suggests that the proliferation initiated by the Wnt-signalling cascade does not have to rely on transcription of β-catenin, but rather on activation of this protein, which is already present within the quiescent satellite cells.
- STAT3 (Signal transducer and activator of transcription 3) increases the expression of VEGFA [extracellular] by transcriptional regulation.
  Evidence (PMID 12545153; Homo sapiens): Stat3 directly regulated the promoter of the VEGF gene. Blockade of activated Stat3 by ectopic expression of dominant-negative Stat3 significantly inhibited VEGF expression, and the growth and metastasis of human pancreatic cancer cells.
- AKT (protein family: AKT1, AKT2, AKT3) up-regulates the activity of MDM2 by phosphorylation at Ser188 (RKRHKSDsISLSFDE), Ser186 (RQRKRHKsDSISLSF), Ser166 (SSRRRAIsETEENSD).
  Evidence (PMID 15169778; Homo sapiens): Stabilization of mdm2 via decreased ubiquitination is mediated by protein kinase b/akt-dependent phosphorylationhere we show that pkb inhibits mdm2 self-ubiquitination via phosphorylation of mdm2 on ser(166) and ser(188)
  Evidence (PMID 11504915; Homo sapiens): Mitogen-induced activation of phosphatidylinositol 3-kinase (pi3-kinase) and its downstream target, the akt/pkb serine-threonine kinase, results in phosphorylation of mdm2 on serine 166 and serine 186. Phosphorylation on these sites is necessary for translocation of mdm2 from the cytoplasm into the nucleus.Both akt expression and serum treatment induced phosphorylation of mdm2 at ser186.
  Evidence (PMID 15169778; Homo sapiens): Stabilization of mdm2 via decreased ubiquitination is mediated by protein kinase b/akt-dependent phosphorylation.
- AKT (protein family) up-regulates TERT by phosphorylation at Ser824 (AVRIRGKsYVQCQGI), Ser227 (GARRRGGsASRSLPL).
  Evidence (PMID 10224060; Homo sapiens): Akt kinase enhances human telomerase activity through phosphorylation of htert subunit as one of its substrate proteins.
- AKT (protein family) up-regulates the activity of mTORC1 (complex) by phosphorylation.
  Evidence (PMID 20138985; Homo sapiens, muscle, skeletal muscle, myotube): Pras40 is an insulin-regulated inhibitor of the mtorc1 protein kinase. Insulin stimulates akt/pkb-mediated phosphorylation of pras40, which prevents its inhibition of mtorc1 in cells and in vitro. Phosphorylation of pras40 on thr246 by pkb/akt facilitates efficient phosphorylation of ser183 by mtorc1.
- AKT (protein family) up-regulates Survival (phenotype) (indirect).
  Evidence (PMID 16288293; Homo sapiens): Akt promotes both cell growth and cell survival by inactivating its downstream substrates including GSK3, BAD, FOXO and TSC2.
- AKT (protein family) up-regulates IKK-complex (complex) by phosphorylation.
  Evidence (PMID 19609947; Homo sapiens, thymoma cell): Although there are likely to be multiple levels of crosstalk between the pi3k-akt and nf-kb pathways, one mechanism has been attributed to direct phosphorylation of the amino acid residue t23 on ikb kinase alfa (ikkalfa) by akt, thereby leading to activation of this kinase upstream of nf-kb akt mediates ikkalpha phosphorylation at threonine 23 akt transiently associates in vivo with ikk and induces ikk activation. Akt mediates ikkalfa phosphorylation at threonine 23.Akt phosphorylates ikkalpha on t23, and this phosphorylation event is a prerequisite for the phosphorylation of p65 at s534 by ikkalpha and beta
- MEK1/2 (protein family: MAP2K2, MAP2K1) up-regulates ERK1/2 (protein family) by phosphorylation.
  Evidence (PMID 11971971; Homo sapiens): Mapk1 is phosphorylated by map2k1/mek1 and map2k2/mek2 on thr-185 and tyr-187 in response to external stimuli like insulin or ngf. Both phosphorylations are required for activity.
- TP53 (Cellular tumor antigen p53) [nuclear factor] down-regulates Proliferation (phenotype) (indirect).
  Evidence (PMID 7667317; Homo sapiens, fibroblast): P53 controls both the G2/M and the G1 cell cycle checkpoints and mediates reversible growth arrest in human fibroblasts
- TP53 [nuclear factor] up-regulates Apoptosis (phenotype) (indirect).
  Evidence (PMID 24212651; Homo sapiens): P53 is a nuclear transcription factor with a pro-apoptotic function
- TERT (Telomerase reverse transcriptase) up-regulates Immortality (phenotype) (indirect).
  Evidence (PMID 11327115): Telomerase is tightly repressed in the vast majority of normal human somatic cells but becomes activated during cellular immortalization and in cancers
- SMAD3 up-regulates the activity of SMAD4 by binding.
  Evidence (PMID 9843571; Homo sapiens): TGF-² treatment initiates a kinase cascade that results in the phosphorylation of Smad3, followed by its heteromerization with Smad4 and subsequent translocation into the nucleus.
- SMAD2 up-regulates the activity of SMAD4 by binding; regulator modified by phosphorylation:Ser465;Ser467.
  Evidence (PMID 11274206; Homo sapiens): the receptor-regulated Smad, such as Smad2, forms a heterocomplex with the co-mediator Smad, Smad4
- IKK-complex (complex: IKBKB, CHUK, IKBKG) down-regulates NFKBIA by phosphorylation at Ser32 (LLDDRHDsGLDSMKD), Ser36 (RHDSGLDsMKDEEYE).
  Evidence (PMID 9346241; Homo sapiens): We described the purification of a 900 kda protein kinase complex, the ikb kinase (ikk), that phosphorylates ikbalfa and ikbbeta at the sites that mediate their ubiquitination and degradation
- IKK-complex (complex) up-regulates NfKb-p65/p50 (complex) [nuclear factor] by phosphorylation.
  Evidence (PMID 19609947; Homo sapiens, HEK-293 cell): Our data suggest that the stimulation of nfkb by akt is dependent on the phosphorylation of p65 at s534, mediated by ikk (ikb kinase) alfa and beta.
- mTORC1 (complex: MTOR, RPTOR, DEPTOR, AKT1S1, MLST8) up-regulates Proliferation (phenotype) (indirect).
  Evidence (PMID 20508131; Homo sapiens, HEK-293 cell): The mammalian target of rapamycin complex 1 (mTORC1) integrates mitogen and nutrient signals to control cell proliferation and cell size.
- ERK1/2 (protein family: MAPK3, MAPK1) up-regulates Proliferation (phenotype) (indirect).
  Evidence (PMID 20219869; Homo sapiens, skeletal muscle): ERK1/2 activation is a component of the pathway through which many mitogenic growth factors can stimulate cell proliferation
  Evidence (PMID 19819937; Homo sapiens): In addition to the JAK2–STAT5 pathway, the Ras GTPase–extracellular signal-regulated kinase (Ras–ERK) pathway has also been implicated in signaling of IL-5 and is important for IL-5-dependent cell survival, proliferation and differentiation of eosinophils.
- E2F1 (Transcription factor E2F1) [nuclear factor] up-regulates G1/S_transition (phenotype) (indirect).
  Evidence (PMID 21524151; Homo sapiens): In its hypophosphorylated state, pRb binds transcription factors of the E2F family which are required for cell cycle progression. As the level of CyclinD/Cdk4/6 complexes increases, pRb becomes phosphorylated and progression through G1 occurs. At a critical level of phosphorylation, E2F is released from pRb. This activates the transcription of CyclinE which complexes with Cdk2 to fully release pRb repression by further phosphorylation, establishing a positive feedback loop. E2F further promotes the transcription of S-phase genes. Thus, CyclinD/Cdk4/6 and CyclinE/Cdk2 together regulate S-phase entry via phosphorylating pRb, which controls pRb binding to E2F
- NFKBIA (NF-kappa-B inhibitor alpha) down-regulates the activity of NfKb-p65/p50 (complex) [nuclear factor] by binding.
  Evidence (PMID 9914500; Homo sapiens): In nonstimulated cells, nf-kappab is present in the cytosol where it is complexed to its inhibitor ikappab however, we found that only one of the activities, namely the ikk1/2 complex, exists as a pre-assembled kinase-substrate complex in which the ikks are directly or indirectly associated with several nf-kappab-related and ikappab-related proteins: rela, relb, crel, p100, p105, ikappa balpha, ikappa bbeta and ikappa bepsilon.
  Evidence (PMID 1340770; Homo sapiens): Nf-kappa b is an inducible transcription factor comprised of a 50-kd (p50) and a 65-kd (p65) subunit. Induction of nf-kappa b activity, which is a critical event in many signal transduction pathways, involves release from a cytoplasmic inhibitory protein, i kappa b, followed by translocation of the active transcription factor complex into the nucleus. we demonstrate by in vitro and in vivo methods that the recently cloned i kappa b/mad-3 interacts with both the p50 and p65 subunits of nf-kappa b
- NfKb-p65/p50 (complex: NFKB1, RELA) [nuclear factor] down-regulates Apoptosis (phenotype) (indirect).
  Evidence (PMID 22021368; Homo sapiens): Once genetic mutation of AML1 occurs in hematopoietic cells, aberrant activation of NF-κB signaling exerts antiapoptotic and proliferation-promoting effects via activation of BCL-XL or JUNB.
- NfKb-p65/p50 (complex) [nuclear factor] up-regulates Inflammation (phenotype) (indirect).
  Evidence (PMID 25309941): Following GSK3β activation, NF-κB is translocated from the cytoplasm to the nucleus and binds transcriptional sites with CBP leading to an increase in the transcription of pro-inflammatory cytokines (IL-1β, TNF-α, and IL-6).
  Evidence (PMID 20457564; Homo sapiens): The nuclear factor NF-kappaB pathway has long been considered a prototypical proinflammatory signaling pathway, largely based on the role of NF-kappaB in the expression of proinflammatory genes including cytokines, chemokines, and adhesion molecules.
- SMAD2/SMAD4 (complex: SMAD4, SMAD2) [nuclear factor] increases the expression of CDKN2B by transcriptional regulation (indirect).
  Evidence (PMID 11013220; Homo sapiens): Our data demonstrate the physical interactions and functional cooperativity of Sp1 with a complex of Smad2, Smad3 and Smad4 in the induction of the p15Ink4B gene. These findings explain the tumor suppressor roles of Smad2 and Smad4 in growth arrest signaling by TGF-β.
- SMAD2/SMAD4 (complex) [nuclear factor] up-regulates the activity of AP1 (complex) [nuclear factor] by binding.
  Evidence (PMID 22926518; Homo sapiens): The activated TGFβ type I receptor kinase propagates the signal within the cell through phosphorylation of the receptor-regulated (R-)Smad proteins Smad2 and Smad3 at their extreme carboxyl-terminal serine residues.1, 2 The activated R-Smads then form heteromeric complexes with the common-partner (Co-)Smad, Smad4, and accumulate in the nucleus, where they can bind DNA and regulate gene expression. The Smads control gene expression in a cell type-specific manner by interacting with other proteins, such as AP-1, AP-2 and Ets transcription factors and specific co-activators and co-repressors.
- SMAD3/SMAD4 (complex: SMAD3, SMAD4) [nuclear factor] up-regulates the activity of AP1 (complex) [nuclear factor] by binding.
  Evidence (PMID 9732876; Homo sapiens): Smad3 and smad4 also act together with c-jun and c-fos to activate transcription in response to tgf-beta, through a tgf-beta-inducible association of c-jun with smad3 and an interaction of smad3 and c-fos
  Evidence (PMID 22926518; Homo sapiens): The activated TGFβ type I receptor kinase propagates the signal within the cell through phosphorylation of the receptor-regulated (R-)Smad proteins Smad2 and Smad3 at their extreme carboxyl-terminal serine residues.1, 2 The activated R-Smads then form heteromeric complexes with the common-partner (Co-)Smad, Smad4, and accumulate in the nucleus, where they can bind DNA and regulate gene expression. The Smads control gene expression in a cell type-specific manner by interacting with other proteins, such as AP-1, AP-2 and Ets transcription factors and specific co-activators and co-repressors.
- SMAD3/SMAD4 (complex) [nuclear factor] increases the expression of CDKN2B by transcriptional regulation (indirect).
  Evidence (PMID 11013220; Homo sapiens): Our data demonstrate the physical interactions and functional cooperativity of Sp1 with a complex of Smad2, Smad3 and Smad4 in the induction of the p15Ink4B gene. These findings explain the tumor suppressor roles of Smad2 and Smad4 in growth arrest signaling by TGF-β.
- CDKN2B (Cyclin-dependent kinase 4 inhibitor B) down-regulates CDK4 by binding.
  Evidence (PMID 9042862; Homo sapiens, lung): We present evidence that the different subcellular location of p15 and p27 ensures the prior access of p15 to cdk4. In the cell, p15 is localized mostly in the cytoplasm, whereas p27 is nuclear. p15 prevails over p27 or a p27 construct consisting of the cdk inhibitory domain tagged with a nuclear localization signal. However, when p15 and p27 are forced to reside in the same subcellular location, either the cytoplasm or the nucleus, p15 no longer prevents p27 from binding to cdk4. These properties allow p15 and p27 to coordinately inhibit cdk4 and cdk2.
- AP1 (complex: FOS, JUN) [nuclear factor] up-regulates Proliferation (phenotype) (indirect).
  Evidence (PMID 9878062; Homo sapiens): AP‐1 proteins, including c‐Fos and c‐Jun, are prominent nuclear targets of growth factor induced signaling, making AP‐1 a candidate nuclear effector of growth factor induced proliferation.

Genes: AKT1, AKT1S1, AKT2, AKT3, BRAF, CCND1, CDK4, CDK6, CDKN2A, CDKN2B, CHUK, CTNNB1, DEPTOR, E2F1, EGF, EGFR, ERBB2, ERBB3, ERBB4, FHIT, FOS, IKBKB, IKBKG, JUN, KRAS, MAP2K1, MAP2K2, MAPK1, MAPK3, MDM2, MLST8, MTOR, NFKB1, NFKBIA, PIK3CA, PIK3R1, RB1, RELA, RPTOR, SMAD2, SMAD3, SMAD4, STAT3, TERT, TGFA, TGFB1, TGFB2, TGFB3, TGFBR1, TGFBR2, TP53, VEGFA

Pathway: Pancreatic ductal adenocarcinoma (PDA)
SIGNOR pathway: SIGNOR-PDAP

Pancreatic ductal adenocarcinoma (PDA) is the predominant form of pancreatic cancer. It is particularly heterogeneous. Normal duct epithelium progresses to infiltrating cancer through a series of histologically defined precursors. The overexpression of HER-2/neu and activating point mutations in the KRAS gene occur early, inactivation of the CKN2A gene (p16INK and p19ARF) at an intermediate stage, and the inactivation of p53, SMAD4, and BRCA2 occur relatively late. Also RAF mutations are found, but BRAF and KRAS gene mutations are mutually exclusive. Other mutated oncogenes are AKT1 or AKT2. Other tumor suppressors: CDKN2B and FHIT.